Preparation procedure of H-CM EVs@INS
PMC12547738
